Pathway figure: Schematic representation of the main pyruvate dissimilation pathways in K
Paper: Replacement of a Metabolic Pathway for Large-Scale Production of Lactic Acid from Engineered Yeasts. Danilo Porro, et al. Appl Environ Microbiol. 1999 Sep;65(9):4211-4215. PMC99761, F1
Candidate Homo sapiens genes, from OCR of the figure and alias matching: MAEA, IMMT

Caption: Schematic representation of the main pyruvate dissimilation pathways in K. lactis. EMP, Embden-Meyerhof pathway; HMP, hexose-monophosphate pathway; TCA, tricarboxylic acid cycle. Key enzymatic reactions at the pyruvate branch point are catalyzed by the following enzymes: ➊, pyruvate decarboxylase (EC 4.1.1.1; ⊗ indicates that this activity is absent in the K. lactic strain PMI/C1); ➋, alcohol dehydrogenase (EC 1.1.1.1); ➌, acetaldehyde dehydrogenase (EC 1.2.1.4 or EC 1.2.1.5); ➍, acetyl coenzyme A (CoA) synthetase (EC 6.2.1.1); ➎, acetyl CoA shuttle from the cytosol to mitochondria; ❻, acetyl CoA shuttle from mitochondria to the cytosol; and ❼, heterologous l-(+)-lactate dehydrogenase (EC 1.1.1.27). Enzymatic reactions involved in anaplerotic syntheses have been omitted. Black arrows indicate the metabolic pathway leading to the production of lactic acid from glucose in heterolactic and homolactic strains PM6-7A(pEPL2) and PMI/C1(pEPL2), respectively. A schematic representation of the expression cassette [KlPDC1 promoter and l-(+) LDH gene] on the plasmid pEPL2 is also shown.
